Causal activity model. Organism: Mus musculus.

1. 5-aminolevulinate synthase activity, enabled by Alas1 [PMID 24821812]
   hydron + succinyl-CoA(5-) + glycine zwitterion => carbon dioxide + coenzyme A(4-) + 5-ammoniolevulinate
   occurs in: mitochondrial matrix [PMID 33307066, PMID 34900592]
   part of: heme B biosynthetic process [PMID 33307066]
   small-molecule inhibitor (-): ferroheme b(2-)
   provides input for step 2 (transporter activity)

2. transporter activity
   ends in: cytosol
   output: 5-ammoniolevulinate
   part of: heme B biosynthetic process
   primary input: 5-ammoniolevulinate
   starts from: mitochondrial matrix

3. porphobilinogen synthase activity, enabled by Alad [PMID 14050799, PMID 5393940]
   5-ammoniolevulinate => water + hydron + porphobilinogen(1-)
   occurs in: cytosol [PMID 4981581]
   part of: heme B biosynthetic process [PMID 14050799, PMID 5393940]

4. hydroxymethylbilane synthase activity, enabled by Hmbs [PMID 6930671]
   water + porphobilinogen(1-) => ammonium + preuroporphyrinogen(8-)
   occurs in: cytosol [PMID 8563760]
   part of: heme B biosynthetic process [PMID 8563760]

5. uroporphyrinogen-III synthase activity, enabled by Uros [PMID 16314073, PMID 16532394]
   preuroporphyrinogen(8-) => water + uroporphyrinogen III(8-)
   occurs in: cytosol [PMID 24145442]
   part of: heme B biosynthetic process [PMID 16532394]

6. uroporphyrinogen decarboxylase activity, enabled by Urod [PMID 12297827]
   uroporphyrinogen III(8-) => carbon dioxide + coproporphyrinogen III(4-)
   occurs in: cytosol [PMID 12297827]
   part of: heme B biosynthetic process [PMID 17360334]

7. transporter activity
   ends in: mitochondrial matrix
   output: protoporphyrin(2-)
   part of: heme B biosynthetic process
   primary input: protoporphyrin(2-)
   starts from: mitochondrial intermembrane space

8. transporter activity
   ends in: mitochondrial intermembrane space
   output: coproporphyrinogen III(4-)
   part of: heme B biosynthetic process
   primary input: coproporphyrinogen III(4-)
   starts from: cytosol

9. coproporphyrinogen oxidase activity, enabled by Cpox [PMID 7607249, PMID 8407975]
   dioxygen + coproporphyrinogen III(4-) => protoporphyrinogen + hydrogen peroxide + carbon dioxide + protoporphyrinogen(2-)
   occurs in: mitochondrial intermembrane space [PMID 8407975]
   part of: heme B biosynthetic process [PMID 8407975]

10. protoporphyrinogen oxidase activity, oxygen as acceptor, enabled by Ppox [PMID 3346226, PMID 7607249, PMID 8554330]
   dioxygen + protoporphyrinogen(2-) => hydrogen peroxide + protoporphyrin(2-)
   occurs in: mitochondrial intermembrane space [PMID 2451512, PMID 2522396, PMID 3996415]
   part of: heme B biosynthetic process [PMID 3346226]

11. protoporphyrin ferrochelatase activity, enabled by Fech [PMID 15677551, PMID 2246229, PMID 7607249]
   iron(2+) + protoporphyrin(2-) => hydron + ferroheme b(2-)
   occurs in: mitochondrial matrix [PMID 30366982]
   part of: heme B biosynthetic process [PMID 15677551]
   small-molecule inhibitor (-): lead(0)
   provides input for step 12 (Flvcr1 heme B transmembrane transporter activity)

12. heme B transmembrane transporter activity, enabled by Flvcr1 [PMID 23187127]
   ends in: cytosol [PMID 23187127]
   occurs in: mitochondrial membrane [PMID 23187127]
   part of: heme B biosynthetic process [PMID 23187127]
   primary input: ferroheme b(2-) [PMID 23187127]
   starts from: mitochondrial matrix [PMID 23187127]

Gene products: Alad, Alas1, Cpox, Fech, Flvcr1, Hmbs, Ppox, Urod, Uros

Model: Heme B biosynthetic process (Mouse)